L-proline(out) + chloride(out) + 2 Na(+)(out) = L-proline(in) + chloride(in) + 2 Na(+)(in)
Rhea reaction RHEA:71263

Left side:
- L-proline [L-proline zwitterion] (outside): CHEBI:60039; formula C5H9NO2, charge 0; SMILES O=C([O-])[C@@H]1CCC[NH2+]1
- chloride (outside): CHEBI:17996; formula Cl, charge -1; SMILES [Cl-]
- 2 x Na(+) [sodium(1+)] (outside): CHEBI:29101; formula Na, charge 1; SMILES [Na+]
Right side:
- L-proline [L-proline zwitterion] (inside): CHEBI:60039; formula C5H9NO2, charge 0; SMILES O=C([O-])[C@@H]1CCC[NH2+]1
- chloride (inside): CHEBI:17996; formula Cl, charge -1; SMILES [Cl-]
- 2 x Na(+) [sodium(1+)] (inside): CHEBI:29101; formula Na, charge 1; SMILES [Na+]
Reaction SMILES (left to right): O=C([O-])[C@@H]1CCC[NH2+]1.[Cl-].[Na+].[Na+]>>O=C([O-])[C@@H]1CCC[NH2+]1.[Cl-].[Na+].[Na+]
Status: approved, transport across a membrane, chemically balanced.

Enzymes curated in Swiss-Prot (6 proteins, 3 organisms):
- Homo sapiens (Human): SLC6A7, Sodium-dependent proline transporter (Q99884; experimental; PMID:7651355); SLC6A20, Sodium- and chloride-dependent transporter XTRP3 (Q9NP91; experimental; PMID:15632147, PMID:19033659)
- Mus musculus (Mouse): Slc6a7, Sodium-dependent proline transporter (Q6PGE7; by similarity); Slc6a20a, Sodium- and chloride-dependent transporter XTRP3A (Q8VDB9; experimental; PMID:15689184, PMID:33428810)
- Rattus norvegicus (Rat): Slc6a7, Sodium-dependent proline transporter (P28573; experimental; PMID:10414958); Slc6a20, Sodium- and chloride-dependent transporter XTRP3 (Q64093; by similarity)

Literature: PMID:15689184, PMID:7651355, PMID:19657969, PMID:15632147, PMID:10414958
